Desvancosaminyl-vancomycin (cpd31297) in ModelSEED biochemistry

formula C59H62Cl2N8O22, charge 0, mass 1304.3356; SMILES C[NH2+][C@H](CC(C)C)C(=O)N[C@H]1C(=O)N[C@@H](CC(N)=O)C(=O)N[C@H]2C(=O)N[C@H]3C(=O)N[C@H](C(=O)N[C@H](C(=O)[O-])c4cc(O)cc(O)c4-c4cc3ccc4O)[C@H](O)c3ccc(c(Cl)c3)Oc3cc2cc(c3O[C@@H]2O[C@H](CO)[C@@H](O)[C@H](O)[C@H]2O)Oc2ccc(cc2Cl)[C@H]1O; InChIKey QCHYVJAUGVHJHX-PZIRYZLHSA-N

Synonyms: Vancomycin pseudoaglycone; devancoaminyl-vancomycin

KEGG C20720; ChEBI 75953

Formed in:
- UDP-glucose + Vancomycin aglycone <=> UDP + H+ + Desvancosaminyl-vancomycin (rxn40348, EC 2.4.1.310)
Consumed in:
- dTDP-L-epivancosamine + Desvancosaminyl-vancomycin <=> H+ + dTDP + Chloroorienticin B (rxn40349, EC 2.4.1.311)
- dTDP-L-vancosamine + Desvancosaminyl-vancomycin <=> H+ + dTDP + Vancomycin (rxn51085)
- dTDP-L-vancosamine + Desvancosaminyl-vancomycin <=> H+ + dTDP + epivancomycin (rxn52179)